Chorismate biosynthesis in Helicobacter pylori (Campylobacter pylori)

Class: Metabolic intermediate biosynthesis

Sub-pathway: chorismate from D-erythrose 4-phosphate and phosphoenolpyruvate
Step 4 of 7: Shikimate dehydrogenase (NADP(+)), gene aroE, UniProt Q56S04, EC 1.1.1.25
  shikimate + NADP(+) = 3-dehydroshikimate + NADPH + H(+) [RHEA:17737] PMID:16972983
  Regulation: Inhibited by curcumin, 3-(2-naphthyloxy)-4-oxo-2-(trifluoromethyl)-4H-chromen-7-yl 3-chlorobenzoate, butyl 2-{[3-(2-naphthyloxy)-4-oxo-2-(trifluoromethyl)-4H-chromen-7-yl]oxy}propanoate, 2-({2-[(2-{[2-(2,3-dimethylanilino)-2-oxoethyl]sulfanyl}-1,3-benzothiazol-6-yl)amino]-2-oxoethyl}sulfanyl)-N-(2-naphthyl)acetamide, and maesaquinone diacetate.
  Function: Involved in the biosynthesis of the chorismate, which leads to the biosynthesis of aromatic amino acids. Catalyzes the reversible NADPH linked reduction of 3-dehydroshikimate (DHSA) to yield shikimate (SA). It can also use NAD to oxidize shikimate.
  Evidence for the pathway: by sequence model
